Compound: Icosanoyl-[(phenol)carboxyphthiodiolenone synthase]
KEGG compound C22226

Properties
- Formula: C20H39OSR

Cross-references
- PubChem: 405226417
